Triacetylfusarinine C
KEGG compound C23203
Also called: N,N',N''-Triacetylfusarinine C; TAFC

## Pathways
* Biosynthesis of various siderophores (map00975)
* Metabolic pathways (map01100)
* Biosynthesis of secondary metabolites (map01110)
